Regulon: NrdR regulon
Species: Shewanella sp MR-7
Database: RegPrecise 3
Biological process: Deoxyribonucleotide biosynthesis
Effector: Deoxyribonucleotides
Regulator family: NrdR
Regulator locus tag: Shewmr7_1161
Regulog: NrdR - Shewanellaceae
Regulator type: Transcription factor
Regulation mode: repressor
Size: 5 genes in 2 operons
Method: comparative genomics reconstruction; positions are relative to the first gene's start codon

Regulated operons:
- nrdA-nrdB-SO2417. Sites: CCTCACTATCTTGTAT at -202 (score 3.7); ACACCATATCTTGTGT at -171 (score 5). Genes: nrdA (Shewmr7_2062): Ribonucleotide reductase of class Ia (aerobic), alpha subunit (EC 1.17.4.1); nrdB (Shewmr7_2063): Ribonucleotide reductase of class Ia (aerobic), beta subunit (EC 1.17.4.1); SO2417 (Shewmr7_2064): Ferredoxin.
- nrdD-nrdG. Sites: TGCCTACATATAGTGT at -79 (score 4.4); ACACTATATGTAGTGT at -48 (score 5.5). Genes: nrdD (Shewmr7_2511): Ribonucleotide reductase of class III (anaerobic), large subunit (EC 1.17.4.2); nrdG (Shewmr7_2510): Ribonucleotide reductase of class III (anaerobic), activating protein (EC 1.97.1.4).
